Organism: Xylella fastidiosa (strain M12)

Member: Phospho-N-acetylmuramoyl-pentapeptide-transferase, gene mraY (Xfasm12_2050), UniProt B0U4Z9, EC 2.7.8.13
  UDP-N-acetyl-alpha-D-muramoyl-L-alanyl-gamma-D-glutamyl-meso-2,6-diaminopimeloyl-D-alanyl-D-alanine + di-trans,octa-cis-undecaprenyl phosphate = di-trans,octa-cis-undecaprenyl diphospho-N-acetyl-alpha-D-muramoyl-L-alanyl-D-glutamyl-meso-2,6-diaminopimeloyl-D-alanyl-D-alanine + UMP [RHEA:28386]
  Cofactors: Mg(2+)
  Location: Cell inner membrane; Multi-pass membrane protein
  Function: Catalyzes the initial step of the lipid cycle reactions in the biosynthesis of the cell wall peptidoglycan: transfers peptidoglycan precursor phospho-MurNAc-pentapeptide from UDP-MurNAc-pentapeptide onto the lipid carrier undecaprenyl phosphate, yielding undecaprenyl-pyrophosphoryl-MurNAc-pentapeptide, known as lipid I.
  Evidence for the pathway: by sequence model
Member: Biosynthetic peptidoglycan transglycosylase, gene mtgA (Xfasm12_1239), UniProt B0U2V1, EC 2.4.99.28
  [GlcNAc-(1->4)-Mur2Ac(oyl-L-Ala-gamma-D-Glu-L-Lys-D-Ala-D-Ala)](n)-di-trans,octa-cis-undecaprenyl diphosphate + beta-D-GlcNAc-(1->4)-Mur2Ac(oyl-L-Ala-gamma-D-Glu-L-Lys-D-Ala-D-Ala)-di-trans,octa-cis-undecaprenyl diphosphate = [GlcNAc-(1->4)-Mur2Ac(oyl-L-Ala-gamma-D-Glu-L-Lys-D-Ala-D-Ala)](n+1)-di-trans,octa-cis-undecaprenyl diphosphate + di-trans,octa-cis-undecaprenyl diphosphate + H(+) [RHEA:23708]
  Location: Cell inner membrane; Single-pass membrane protein
  Evidence for the pathway: by sequence model
Member: UDP-N-acetylglucosamine 1-carboxyvinyltransferase, gene murA (Xfasm12_0763), UniProt B0U6N8, EC 2.5.1.7
  phosphoenolpyruvate + UDP-N-acetyl-alpha-D-glucosamine = UDP-N-acetyl-3-O-(1-carboxyvinyl)-alpha-D-glucosamine + phosphate [RHEA:18681]
  Location: Cytoplasm
  Function: Cell wall formation. Adds enolpyruvyl to UDP-N-acetylglucosamine.
  Evidence for the pathway: by sequence model
Member: UDP-N-acetylenolpyruvoylglucosamine reductase, gene murB (Xfasm12_2144), UniProt B0U5I2, EC 1.3.1.98
  UDP-N-acetyl-alpha-D-muramate + NADP(+) = UDP-N-acetyl-3-O-(1-carboxyvinyl)-alpha-D-glucosamine + NADPH + H(+) [RHEA:12248]
  Cofactors: FAD
  Location: Cytoplasm
  Function: Cell wall formation.
  Evidence for the pathway: by sequence model
Member: UDP-N-acetylmuramate--L-alanine ligase, gene murC (Xfasm12_2047), UniProt B0U4Z6, EC 6.3.2.8
  UDP-N-acetyl-alpha-D-muramate + L-alanine + ATP = UDP-N-acetyl-alpha-D-muramoyl-L-alanine + ADP + phosphate + H(+) [RHEA:23372]
  Location: Cytoplasm
  Function: Cell wall formation.
  Evidence for the pathway: by sequence model
Member: UDP-N-acetylglucosamine--N-acetylmuramyl-(pentapeptide) pyrophosphoryl-undecaprenol N-acetylglucosamine transferase, gene murG (Xfasm12_2048), UniProt B0U4Z7, EC 2.4.1.227
  di-trans,octa-cis-undecaprenyl diphospho-N-acetyl-alpha-D-muramoyl-L-alanyl-D-glutamyl-meso-2,6-diaminopimeloyl-D-alanyl-D-alanine + UDP-N-acetyl-alpha-D-glucosamine = di-trans,octa-cis-undecaprenyl diphospho-[N-acetyl-alpha-D-glucosaminyl-(1->4)]-N-acetyl-alpha-D-muramoyl-L-alanyl-D-glutamyl-meso-2,6-diaminopimeloyl-D-alanyl-D-alanine + UDP + H(+) [RHEA:31227]
  Location: Cell inner membrane; Peripheral membrane protein; Cytoplasmic side
  Evidence for the pathway: by sequence model

Pathway: peptidoglycan biosynthesis (cell wall biogenesis) in Xylella fastidiosa (strain M12).
